Yilmaz2016 - Genome scale metabolic model - Caenorhabditis elegans (iCEL1273) (BioModels MODEL1604210000): Ascaroside biosynthesis
Organism: Caenorhabditis elegans
2 reactions and 2 genes.

reaction | equation | compartment | EC | gene rule | PMID
tyramine beta-monooxygenase | Tyramine + L-Ascorbate + O2 -> Octopamine + Dehydroascorbate + H2O | cytosol | - | tbh-1 | -
octopamine secretion | Octopamine [cytosol] -> Octopamine [extracellular] | several | - | TBD | -